CTP biosynthesis via de novo pathway in Nocardia farcinica (strain IFM 10152)

Class: Pyrimidine metabolism

Sub-pathway: UDP from UMP (UMPK route)
Step 1 of 1: Uridylate kinase, gene pyrH (NFA_41290), UniProt Q5YS63, EC 2.7.4.22
  UMP + ATP = UDP + ADP [RHEA:24400]
  Regulation: Inhibited by UTP.
  Location: Cytoplasm
  Evidence for the pathway: by sequence model

Sub-pathway: CTP from UDP
Step 2 of 2: CTP synthase, gene pyrG (NFA_20050), UniProt Q5YY90, EC 6.3.4.2
  UTP + L-glutamine + ATP + H2O = CTP + L-glutamate + ADP + phosphate + 2 H(+) [RHEA:26426]
  L-glutamine + H2O = L-glutamate + NH4(+) [RHEA:15889]
  UTP + NH4(+) + ATP = CTP + ADP + phosphate + 2 H(+) [RHEA:16597]
  Regulation: Allosterically activated by GTP, when glutamine is the substrate; GTP has no effect on the reaction when ammonia is the substrate. The allosteric effector GTP functions by stabilizing the protein conformation that binds the tetrahedral intermediate(s) formed during glutamine hydrolysis. Inhibited by the product CTP, via allosteric rather than competitive inhibition.
  Function: Catalyzes the ATP-dependent amination of UTP to CTP with either L-glutamine or ammonia as the source of nitrogen. Regulates intracellular CTP levels through interactions with the four ribonucleotide triphosphates.
  Evidence for the pathway: by sequence model
